Caption: PPi: Pyrophosphate.
Paper: Replacing sulfa drugs with novel DHPS inhibitors. Dalia I Hammoudeh, et al. Future Med Chem. ;5(11):10.4155/fmc.13.97. PMC3869102, F1
Pathway figure: Replacing sulfa drugs with novel DHPS inhibitors
